Pentylamine in an organism that the file does not name
Subsystem of OptFlux repository model iMA871, a genome-scale metabolic model of an organism that the file does not name. It holds 2 reactions and 6 genes.

reaction | equation | compartment | EC | gene rule | PMID
Amine oxidase (maoN, AO-I, AO-II) | H2O_H2O + Oxygen_O2 + Pentylamine <-> NH3_H3N + Hydrogen peroxide_H2O2 + Pentanal | cytoplasm | 1.4.3.6 | ((((g37354 or g54408) or g45789) or g120706) or g57198) or g204355 | -
Butanal dehydrogenase | NAD(+)_C21H27N7O14P2 + Coenzyme A_C21H36N7O16P3S + Pentanal <-> NADH_C21H29N7O14P2 + Pentanoyl-CoA_C26H44N7O17P3S | cytoplasm | 1.2.1.57 | - | -